ABeta-driven Wnt-PCP pathway activation
Amyloid β synaptotoxicity is Wnt-PCP dependent and blocked by fasudil. Katherine J. Sellers, et al. Alzheimers Dement. 2018 Mar;14(3):306-317. PMC5869054, F5

Schematic of Aβ-driven Wnt-PCP pathway activation. Aβ drives a rapid increase in Dkk1 expression. Concomitant with antagonism of canonical Wnt-β-catenin–signaling Dkk1 then drives the activation of the Wnt-PCP pathway by antagonizing the LRP6-Fzd interaction. We have previously shown that activity in the JNK/c-Jun arm of Wnt-PCP induces the expression of several identified genes required for Aβ-driven increases in tau phosphorylation and neuronal death to occur. Here, we demonstrate that activity of the Daam1/RhoA/ROCK arm is necessary for Aβ-driven synaptotoxicity and that this can be blocked by ROCK inhibitors Y-27632 or fasudil. Abbreviations: Aβ, amyloid β; c-Abl1, c-Abl oncogene 1, nonreceptor tyrosine kinase (ABL1); DAAM1, disheveled associated activator of morphogenesis 1; Dkk1, Dickkopf-1; Dvl, disheveled; EGR1, early growth response 1; Fzd, frizzled; GSK3-α/β, glycogen synthase kinase-α/β; JNK1, c-Jun N-terminal kinase (MAPK8); KLF10, Krüppel-like factor 10; LRP6, low-density lipoprotein receptor–related protein 6; MKK4/7, mitogen-activated protein kinase 4/7 (MAP2K4 and MAP2K7); NAB2, NGFI-A binding protein 2; PCP, planar cell polarity; RhoA, Ras homolog family member A; ROCK, Rho-associated coiled-coil containing protein kinase; Vangl2, Van Gogh–like protein 2.

Candidate Homo sapiens genes, from OCR of the figure and alias matching: GSK3A, CTNNB1, LRP6, NAB2, DKK1, EGR1, KLF10, VANGL2, DAAM1, RHOA
